# Heterocladol
KEGG compound C17193

[Properties]
  Formula: C15H26BrClO
  Exact mass: 336.0856
  Mol weight: 337.72

[Cross-references]
  CAS: 65746-13-6
  PubChem: 135626096
  KNApSAcK: C00012685
